cardiac function via mios (D.rerio)
GO-CAM causal activity model. Organism: Danio rerio.

Activities:
1. activity of mios [mutant phenotype: PMID 33423678]
   is causally upstream of or within heart contraction [mutant phenotype: PMID 33423678]

Gene products: mios